HSD17B4 (hydroxysteroid 17-beta dehydrogenase 4)
Homo sapiens, PhosphoSitePlus regulatory sites

Protein type: Cell development/differentiation; EC 1.1.1.n12; EC 4.2.1.107; EC 4.2.1.119; Lipid Metabolism - primary bile acid biosynthesis; Lyase; Mitochondrial; Oxidoreductase
UniProt: P51659

Modified sites with a known effect (2):
- S318 phosphorylation: NHTSRATsTATSGFA | function: protein degradation; molecular association, regulation; ubiquitination | process: cell growth, induced; transcription, induced | protein binding: SKP2 (induced); SPOP (disrupted) | PMID 33762355
- K669 acetylation: AKWTIDLkSGSGKVY | domain SCP2 | function: protein degradation | process: carcinogenesis, inhibited; autophagy, induced | PMID 28296597; 32678070
